MNXR165281: reaction in the MetaNetX namespace

Reaction: D-galactose + tomatidine = H(+) + tomatidine galactoside + H2O
Mass and charge balanced.
Compounds:
- D-galactose (MNXM1108176; chebi:4139), C6H12O6, charge 0, SMILES OC[C@H]1OC(O)[C@H](O)[C@@H](O)[C@H]1O
- tomatidine (MNXM727963; chebi:166999), C27H46NO2, charge 1, SMILES C[C@H]1CC[C@]2([NH2+]C1)O[C@H]1C[C@H]3[C@@H]4CC[C@H]5C[C@@H](O)CC[C@]5(C)[C@H]4CC[C@]3(C)[C@H]1[C@@H]2C
- H(+) (MNXM1; mnx:PROTON), H, charge 1, SMILES [H+]
- tomatidine galactoside (MNXM683690; metacycM:CPD-18641), C33H55NO7, charge 0, SMILES C[C@H]1CC[C@]2(NC1)O[C@H]1C[C@H]3[C@@H]4CC[C@H]5C[C@@H](O[C@@H]6O[C@H](CO)[C@H](O)[C@H](O)[C@H]6O)CC[C@]5(C)[C@H]4CC[C@]3(C)[C@H]1[C@@H]2C
- H2O (WATER; mnx:WATER), H2O, charge 0, SMILES [H]O[H]
EC numbers: 3.2.1

The same reaction in each source database:
- MetaCyc RXN18C3-19: tomatidine galactoside + H2O => tomatidine + D-galactopyranose
